Pathway figure: Immune reprogramming and bone marrow microenvironment imbalance in PMOP
Paper: Immune reprogramming in the bone marrow microenvironment: a new perspective on the bone immune microenvironment of postmenopausal osteoporosis. Dingpeng Li, et al. Front Immunol. 2026 Feb 27;17(NA). PMC12982044, F4
Candidate Homo sapiens genes, from OCR of the figure and alias matching: IL1B, TNF, IL10, NLRP3

Caption: Schematic diagram of immune reprogramming and bone marrow microenvironment imbalance in PMOP. Part A: Reprogramming of innate immune cells. In postmenopausal osteoporosis, macrophage polarization is imbalanced (M1↑, M2↓), which enhances bone resorption through pro-inflammatory factors such as IL-1β and TNF, as well as through metabolic and signaling changes involving lactate and the STAT/MAPK and NF-κB pathways. Monocytes and dendritic cells exhibit a sustained pro-inflammatory phenotype and impaired antigen presentation, further amplifying local inflammation in the bone marrow. Part B: Changes in adaptive immune lineages. An imbalance of Th17/Treg (Th17↑, Treg↓) promotes osteoclast formation and weakens immune suppression. Additionally, Tfh and CD8+ T cells secrete large amounts of pro-inflammatory factors after activation or senescence. B cell subpopulations transition from immunoregulatory Breg cells to age-related B cells associated with RANKL, enhancing inflammation and osteoclastogenesis. Part C: Remodeling of cytokine networks and imbalance in bone metabolism. The NLRP3 inflammasome is activated, leading to upregulation of pro-inflammatory cytokines including TNF-α, IL-6, IL-1, IL-17, and IFN-γ. This is accompanied by an increased RANKL/OPG ratio, which promotes osteoclast differentiation and activation while suppressing osteoblast function. The final result is accelerated bone resorption and progressive loss of bone mass in PMOP
